MNXR146605: L-Tryptophan exchange

Reaction: L-tryptophan (MNXM741553) [side 1] = L-tryptophan (MNXM741553) [side 2]
Mass and charge balanced. Transport between compartments.
Compounds:
- L-tryptophan (MNXM741553; chebi:57912), C11H12N2O2, charge 0, SMILES [NH3+][C@@H](CC1=CNC2=C1C=CC=C2)C(=O)[O-]

The same reaction in each source database:
- BiGG EX_trp__L_e (L-Tryptophan exchange): L-Tryptophan [model boundary] = L-Tryptophan [extracellular]
- BiGG SK_trp__L_c (Sink trp L): L-Tryptophan [model boundary] = L-Tryptophan [cytosol]
- BiGG TRPt (L-tryptophan transport): L-Tryptophan [cytosol] = L-Tryptophan [extracellular]
- BiGG TRPtex (L-tryptophan transport via diffusion (extracellular to periplasm)): L-Tryptophan [periplasm] = L-Tryptophan [extracellular]
- BiGG TRPtipp (L-tryptophan transport out (periplasm)): L-Tryptophan [periplasm] = L-Tryptophan [cytosol]
- MetaCyc RXN66-449: L-tryptophan [outside] => L-tryptophan [inside]
- Rhea 70947: L-tryptophan(in) = L-tryptophan(out)
- SABIO-RK 13425: L-Tryptophan [inside] <=> L-Tryptophan [outside]
- SABIO-RK 14017: Tryptophan [inside] <=> Tryptophan [outside]
- ModelSEED rxn05222 (RXN66-449.ce; EX_trp_L_e; L-tryptophan transport via diffusion; tryptophan uptake): L-Tryptophan [outside] = L-Tryptophan [inside]
- ModelSEED rxn09327 (L-tryptophan transport via diffusion (extracellular to periplasm); EX_trp_L_e; L-tryptophan transport via diffusion; RXN66-449.ce; TRPtex; tryptophan uptake): L-Tryptophan [inside] = L-Tryptophan [outside]
- ModelSEED rxn31848 (EX_trp_L_e; L-tryptophan transport via diffusion; RXN66-449.ce; TR_met1156_c_p; tryptophan uptake): L-Tryptophan [inside] = L-Tryptophan [outside]
- ModelSEED rxn34118 (JM_Cre_637; EX_trp_L_e; L-tryptophan transport via diffusion; RXN66-449.ce; tryptophan uptake): L-Tryptophan [inside] = L-Tryptophan [outside]
- VMH TRP_Ltex: L-tryptophan [extracellular] => L-tryptophan [periplasm]
- VMH TRPt: L-tryptophan [extracellular] => L-tryptophan [cytosol]
- VMH r1077: L-tryptophan [lysosome] => L-tryptophan [cytosol]
